Ormeloxifene Suppresses Desmoplasia and Enhances Sensitivity of Gemcitabine in Pancreatic Cancer
Ormeloxifene Suppresses Desmoplasia and Enhances Sensitivity of Gemcitabine in Pancreatic Cancer. Sheema Khan, et al. Cancer Res. ;75(11):2292-2304. PMC4452412, F7

. Diagrammatic representation of the ORM modulation of the Sonic hedgehog signaling pathway.

Candidate Homo sapiens genes, from OCR of the figure and alias matching: SMO, TAM, CXCR4, SUFU, CXCL12
